Subunit: TPRKB
Organism: Homo sapiens

Complexes listed under this subunit:
- TPRKB x2 [PDB; PDB:3enp]
- TP53RK x2, TPRKB x2 [Havugimana2012, PDB; PDB:7szd, PDB:7szb, PDB:7szc, PDB:7sza, PDB:6wqx]